Organism: Lacticaseibacillus paracasei (strain ATCC 334 / BCRC 17002 / CCUG 31169 / CIP 107868 / KCTC 3260 / NRRL B-441) (Lactobacillus paracasei)

Sub-pathway: D-glyceraldehyde 3-phosphate and glycerone phosphate from D-glucose
Step 2 of 4: Glucose-6-phosphate isomerase, gene pgi (LSEI_1126), UniProt Q03A55, EC 5.3.1.9
  alpha-D-glucose 6-phosphate = beta-D-fructose 6-phosphate [RHEA:11816]
  Location: Cytoplasm
  Function: Catalyzes the reversible isomerization of glucose-6-phosphate to fructose-6-phosphate.
  Evidence for the pathway: by sequence model
Step 3 of 4: ATP-dependent 6-phosphofructokinase, gene pfkA (LSEI_1364), UniProt Q039I0, EC 2.7.1.11
  beta-D-fructose 6-phosphate + ATP = beta-D-fructose 1,6-bisphosphate + ADP + H(+) [RHEA:16109]
  Cofactors: Mg(2+)
  Regulation: Allosterically activated by ADP and other diphosphonucleosides, and allosterically inhibited by phosphoenolpyruvate.
  Location: Cytoplasm
  Evidence for the pathway: by sequence model

Sub-pathway: D-glyceraldehyde 3-phosphate from glycerone phosphate
Step 1 of 1: Triosephosphate isomerase, gene tpiA (LSEI_0969), UniProt Q03AK5, EC 5.3.1.1
  D-glyceraldehyde 3-phosphate = dihydroxyacetone phosphate [RHEA:18585]
  Location: Cytoplasm
  Evidence for the pathway: by sequence model

Sub-pathway: pyruvate from D-glyceraldehyde 3-phosphate
Step 2 of 5: Phosphoglycerate kinase, gene pgk (LSEI_0968), UniProt Q03AK6, EC 2.7.2.3
  (2R)-3-phosphoglycerate + ATP = (2R)-3-phospho-glyceroyl phosphate + ADP [RHEA:14801]
  Location: Cytoplasm
  Evidence for the pathway: by sequence model
Step 4 of 5: Enolase, gene eno (LSEI_0970), UniProt Q03AK4, EC 4.2.1.11
  (2R)-2-phosphoglycerate = phosphoenolpyruvate + H2O [RHEA:10164]
  Cofactors: Mg(2+)
  Location: Cytoplasm. Secreted. Cell surface
  Function: Catalyzes the reversible conversion of 2-phosphoglycerate (2-PG) into phosphoenolpyruvate (PEP). It is essential for the degradation of carbohydrates via glycolysis.
  Evidence for the pathway: by sequence model

Pathway: glycolysis (carbohydrate degradation) in Lacticaseibacillus paracasei (strain ATCC 334 / BCRC 17002 / CCUG 31169 / CIP 107868 / KCTC 3260 / NRRL B-441) (Lactobacillus paracasei).
